Caption: Regeneration of double bonds through β-elimination of sulfoxide or sulfone groups (pathway (A)). Four mechanisms are involved and well documented in the literature (mechanisms (B–E)).
Paper: Chemoselective Synthesis and Anti-Kinetoplastidal Properties of 2,6-Diaryl-4H-tetrahydro-thiopyran-4-one S-Oxides: Their Interplay in a Cascade of Redox Reactions from Diarylideneacetones. Thibault Gendron, et al. Molecules. 2024 Apr;29(7):1620. PMC11013284, S3
Pathway figure: Chemoselective Synthesis and Anti-Kinetoplastidal Properties of 2,6-Diaryl-4H-tetrahydro-thiopyran-4-one S-Oxides: Their Interplay in a Cascade of Redox Reactions from Diarylideneacetones
